membrane-bound lysozyme inhibitor of c-type lysozyme MliC (mliC, PA0867)

Organism: Pseudomonas aeruginosa PAO1
Location: Outer Membrane